MNXR122188: reaction in the MetaNetX namespace

Reaction: H(+) + cathenamine + H2O = strictosidine aglycone
Mass and charge balanced.
Compounds:
- H(+) (MNXM1; mnx:PROTON), H, charge 1, SMILES [H+]
- cathenamine (MNXM5660; chebi:3472), C21H22N2O3, charge 0, SMILES COC(=O)C1=CO[C@@H](C)C2=CN3CCC4=C(NC5=CC=CC=C54)[C@@H]3C[C@H]12
- H2O (WATER; mnx:WATER), H2O, charge 0, SMILES [H]O[H]
- strictosidine aglycone (MNXM3362; chebi:58012), C21H25N2O4, charge 1, SMILES C=C[C@H]1[C@H](O)OC=C(C(=O)OC)[C@H]1C[C@@H]1[NH2+]CCC2=C1NC1=C2C=CC=C1

The same reaction in each source database:
- MetaCyc RXN-8223: strictosidine aglycone => cathenamine + H2O
- Rhea 81395: strictosidine aglycone = cathenamine + H2O + H(+)
